Automatic matches of the figure's words to Homo sapiens gene names (unchecked): GNRHR, ATG12, CALR, CDC20, APC, CDC25C, PAK2

Caption: Differential expressed genes in the hormone-mediated ovarian maturation pathways in the polychaete-fed group. Light blue box, yellow box and white box represent receptor genes, genes were found in this study, and genes known to be in this pathway, respectively. The heatmap bars under each gene in the pathway reflect expression change from RNA-seq result after a 4-week feeding trial (T1) compared to before the trial (T0), after eyestalk ablation at Day 1, 4 and 9 (T2, T3, and T4, respectively) compared to those from non-ablated broodstock (T1). GnRH: Gonadotropin releasing hormone, GnRHR: GnRH receptor, G q/11: guanine nucleotide-binding protein G(q) subunit alpha, Plcβ: phospholipase C beta, IP3: inositol-1,4,5-triphosphate, IP3R: IP3 receptor, Calr: calreticulin, Calm: calmodulin, CABIN1: calcineurin-binding protein cabin-1-like, Cdc20: cell division cycle 20, APC/C: Anaphase-promoting complex, CamKII: calmodulin kinase II, Cdc25C: cell division cycle 25C, PGMRC1:progestin membrane receptor component 1, G Gi α: guanine nucleotide-binding protein G(i) subunit alpha, AC: adenylate cyclase, Plkkl: Polo-like kinase I, Cdc2: cell division cycle 2, CycB: cyclinB, MPF: maturation-promoting factor, MAPKK: mitogen-activated protein kinase kinase, PAK2: serine/threonine-protein kinase PAK 2-like, ELK1: ETS-like protein pointed isoform X5.
Paper: Transcriptome analyses reveal the synergistic effects of feeding and eyestalk ablation on ovarian maturation in black tiger shrimp. Kanchana Sittikankaew, et al. Sci Rep. 2020;10:3239. PMC7040003, F5
Pathway figure: Differential expressed genes in the hormone-mediated ovarian maturation pathways in the polychaete-fed group
